Bier2000_GlycolyticOscillation (BioModels BIOMD0000000254)

Organism: Saccharomyces cerevisiae
Publication: PMID 10692299
Annotated as: GO:0006096

This a model from the article:
How yeast cells synchronize their glycolytic oscillations: a perturbation analytic treatment
Bier M, Bakker BM, Westerhoff HV. Biophys. J2000 Mar;78(3):1087-93. 10692299,
Abstract:
Of all the lifeforms that obtain their energy from glycolysis, yeast cells are among the most basic. Under certain conditions the concentrations of the glycolytic intermediates in yeast cells can oscillate. Individual yeast cells in a suspension can synchronize their oscillations to get in phase with each other. Although the glycolytic oscillations originate in the upper part of the glycolytic chain, the signaling agent in this synchronization appears to be acetaldehyde, a membrane-permeating metabolite at the bottom of the anaerobic part of the glycolytic chain. Here we address the issue of how a metabolite remote from the pacemaking origin of the oscillation may nevertheless control the synchronization. We present a quantitative model for glycolytic oscillations and their synchronization in terms of chemical kinetics. We show that, in essence, the common acetaldehyde concentration can be modeled as a small perturbation on the "pacemaker" whose effect on the period of the oscillations of cells in the same suspension is indeed such that a synchronization develops.

Compartments: compartment (size 1) GO:0005623

Species
- Glucose_1: symbol G1; initial 6.6; CHEBI:17234; KEGG C00293
- ATP_1: symbol T1; initial 7.6; CHEBI:15422; KEGG C00002
- Glucose_2: symbol G2; initial 10.3; CHEBI:17234; KEGG C00293
- ATP_2: symbol T2; initial 0.41; CHEBI:15422; KEGG C00002

Rules and equations
- d(G1)/dt = V_in - k1 * G1 * T1
- d(G2)/dt = V_in - k1 * G2 * T2
- d(T1)/dt = 2 * k1 * T1 * G1 - kp * T1 / (km + T1) + epsilon * (T2 - T1)
- d(T2)/dt = 2 * k1 * G2 * T2 - kp * T2 / (km + T2) - epsilon * (T2 - T1)
- Tsum = T2 + T1
- Tdiff = T2 - T1

Parameters
V_in = 0.36; k1 = 0.02; kp = 6; km = 13; epsilon = 0.01